Reaction: 2-oxoglutarate + 6 H(+) + alpha-Kdo-(2->4)-alpha-Kdo-(2->6)-lipid A (E. coli) + O2 = CO2 + succinate + (S)-2-Hydroxymyristate-modified lipid A
Mass and charge balanced.

The same reaction in each source database:
- KEGG: KDO2-lipid A + 2-Oxoglutarate + Oxygen <=> (S)-2-Hydroxymyristate-modified lipid A + Succinate + CO2

Names: KDO2-lipid-A,2-oxoglutarate:oxygen oxidoreductase (ester-linked acyl 2-hydroxylase)
EC numbers: 1.14.11.-
Source identifiers: KEGG R12210
MetaNetX MNXR163713
